EC 2.4.3.5: galactosyldiacylglycerol alpha-2,3-sialyltransferase (BRENDA)
KEGG pathways: Glycerolipid metabolism

Protein in Rattus norvegicus: recombinant enzyme [Williams 1995]; studied in [Sengupta 2003, Weinstein 1982]
Natural substrates and products in Rattus norvegicus: CMP-N-acetyl-beta-neuraminate + Galbeta(1->4)GlcNAc-R -> CMP + NeuAcalpa(2->6)Galbeta(1->4)GlcNAc-R [Weinstein 1982]
Substrates and products in Rattus norvegicus: CMP-N-acetyl-beta-neuraminate + Galbeta1-3GlcNAcbeta1-1Galbeta1-4Glc -> ? [Williams 1995]; CMP-N-acetylneuraminate + Galbeta1-3GlcNAcbeta1-3Galbeta1-4Glc -> CMP + ? (i.e. lacto-N-tetraose) [Williams 1995]; CMP-N-acetylneuraminate + Galbeta1-3GlcNAcR -> CMP + NeuAcalpha2-3Galbeta1-3GlcNAcR (i.e. rat asialo alpha1 acid glycoprotein) [Williams 1995]; CMP-N-acetylneuraminate + Galbeta1-4GlcNAc -> CMP + NeuAcalpha2-3Galbeta1-4GlcNAc (i.e. N-acetyllactosamine) [Williams 1995]; CMP-N-acetylneuraminate + Galbeta1-4GlcNAcR -> CMP + NeuAcalpha2-3Galbeta1-4GlcNAcR (i.e. human asialo alpha1 acid glycoprotein) [Williams 1995]; CMP-N-acetylneuraminic acid + 1,2-diacyl-3-beta-D-galactosyl-sn-glycerol -> CMP + 1,2-diacyl-3-[3-(alpha-D-N-acetyl-neuraminyl)-beta-D-galactosyl]-sn-glycerol [Sengupta 2003]; CMP-N-acetylneuraminic acid + NeuAcalpha-(2-3)-Galbeta-(1-4)-GlcNAcbeta-1-octyl -> ? (activity of the recombinant enzyme with sialylated beta-D-Gal-(1-3)-alpha-D-GalNAc-octyl containing oligosaccharides, synthesized in analogy to oligosaccharides found on mucin type complex O-glycans, overview) [Sengupta 2003]; CMP-N-acetyl-beta-neuraminate + asialo-alpha1-acid glycoprotein -> ? (100% activity) [Weinstein 1982]; CMP-N-acetyl-beta-neuraminate + asialoprothrombin -> ? (100% activity) [Weinstein 1982]; CMP-N-acetyl-beta-neuraminate + asialotransferrin -> ? (82% activity) [Weinstein 1982]; CMP-N-acetyl-beta-neuraminate + prothrombin -> ? (4% activity) [Weinstein 1982]; CMP-N-acetyl-beta-neuraminate + transferrin -> ? (6% activity) [Weinstein 1982]; the enzyme is almost incapable of utilizing the Galbeta(1->3)GlcNAc sequence of asialoagalactoprothrombin as an acceptor and shows no activity towards asialoagalacto-alpha1-acid glycoprotein, antifreeze glycoprotein and asialo-ovine submaxillary mucin [Weinstein 1982]
KM in Rattus norvegicus: comparison of kinetic properties of sialyltransferases [Williams 1995]; 0.057 mM for CMP-acetylneuraminate [Williams 1995]; 0.11 mM for Galbeta1-3GlcNAcbeta1-1Galbeta1-4Glc [Williams 1995]; 0.18 mM for Galbeta1-3GlcNAcR [Williams 1995]; 0.18 mM for Galbeta1-4GlcNAcR [Williams 1995]; 0.26 mM for Galbeta1-4GlcNAcR [Williams 1995]; 2.43 mM for Galbeta1-4GlcNAc [Williams 1995]; kinetics [Sengupta 2003]
Source tissue in Rattus norvegicus: liver [Williams 1995, Sengupta 2003, Weinstein 1982]
Temperature optimum in Rattus norvegicus: 37 °C (assay at) [Sengupta 2003]
Names used in Rattus norvegicus: Galbeta-1,4/3-GlcNAcalpha-2,3-(N)-sialyltransferase [Sengupta 2003]; Galbeta1->4GlcNAcalpha2->6 sialyltransferase [Weinstein 1982]

Protein in Mus musculus: Swiss-Webster albino [Pieringer 1981]
Natural substrates and products in Mus musculus: CMP-N-acetylneuraminate + 1,2-diacyl-3-beta-D-galactosyl-sn-glycerol -> CMP + 1,2-diacyl-3-[3-(alpha-D-N-acetylneuraminyl)-beta-D-galactosyl]-sn-glycerol (i.e. galactosyldiacylglycerol, transfers N-acetylneuraminic acid to position C-3 of the galactosyl residue; product: i.e. sialosylgalactosyldiacylglycerol) [Pieringer 1981]
KM in Mus musculus: 0.13 mM for galactosyldiacylglycerol [Pieringer 1981]; 0.78 mM for CMP-acetylneuraminate [Pieringer 1981]
Localisation in Mus musculus: membrane [Pieringer 1981]; microsome [Pieringer 1981]
Source tissue in Mus musculus: brain [Pieringer 1981]
pH optimum in Mus musculus: 6.2 [Pieringer 1981]
Temperature optimum in Mus musculus: 37 °C (assay at) [Pieringer 1981]

References:
[Pieringer 1981] Pieringer, J.; Keech, S.; Pieringer, R.A. Biosynthesis in vitro of sialosylgalactosyldiacylglycerol by mouse brain microsomes (1981), J. Biol. Chem., 256, 12306-12309.
[Williams 1995] Williams, M.A.; Kitagawa, H.; Datta, A.K.; Paulson, J.C.; Jamieson, J.C. Large-scale expression of recombinant sialyltransferases and comparison of their kinetic properties with native enzymes (1995), Glycoconjugate J., 12, 755-761.
[Sengupta 2003] Sengupta, P.; Misra, A.K.; Suzuki, M.; Fukuda, M.; Hindsgaul, O. Chemoenzymatic synthesis of sialylated oligosaccharides for their evaluation in a polysialyltransferase assay (2003), Tetrahedron Lett., 44, 6037-6042.
[Weinstein 1982] Weinstein, J.; de Souza-e-Silva, U.; Paulson, J. Sialylation of glycoprotein oligosaccharides N-linked to asparagine. Enzymatic characterization of a Gal beta 1 to 3(4)GlcNAc alpha 2 to 3 sialyltransferase and a Gal beta 1 to 4GlcNAc alpha 2 to 6 sialyltransferase from rat liver (1982), J. Biol. Chem., 257, 13845-13853 .